Relations of Homo sapiens IL7 in Comparative Toxicogenomics Database, through Pathway Commons
Pathway Commons computed the links between genes from records about chemicals. Many just mean that two genes share a chemical or a treatment in the cited papers.

IL7 changes the state of AKT1 [PMID 31712395]; STAT5A [PMID 7489741, 8631883, 8709637, 9715265, 10851055, 19864382 and 1 more].
IL7 has its expression controlled by PPARA [PMID 19710929]; TNF.
IL7 has its state changed by ABCC2 [PMID 20026096, 29681089]; AGTR1 [PMID 20026096, 26599707]; APP [PMID 20026096, 33971107]; BICD1 [PMID 20026096, 31846791]; CAT [PMID 20026096, 30477822]; CDH13 [PMID 20026096, 30476760]; CYP1A1 [PMID 20026096, 29627601, 29681089]; CYP1A2 [PMID 20026096, 29681089]; CYP2B6 [PMID 20026096, 29681089]; CYP2C19 [PMID 20026096, 29681089]; CYP2D6 [PMID 20026096, 29681089]; GEMIN4 [PMID 20026096]; GRB14 [PMID 20026096, 27281273]; GSTP1 [PMID 20026096, 22228263, 24117884, 30477822]; IL1F10 [PMID 20026096, 31846791]; IL1RN [PMID 20026096, 31846791]; IL6 [PMID 20026096, 25133672, 26911440]; KCNQ1 [PMID 20026096, 27281273]; MIR149 [PMID 20026096, 34331613]; NAT2 [PMID 20026096, 29681089]; PRKAA2 [PMID 20026096, 29753072]; PSEN1 [PMID 20026096, 33971107]; PTPRD [PMID 20026096, 27281273]; SLCO1B1 [PMID 20026096, 29681089]; SLCO1B3 [PMID 20026096, 29681089].
IL7 has its state changed by SOD2 [PMID 20026096, 30477822]; TAB2 [PMID 20026096]; TRPV1 [PMID 20026096, 26599707]; UBE2E2 [PMID 20026096, 27281273]; VPS26A [PMID 20026096, 27281273]; XPC [PMID 20026096, 26655675].
IL7 is affected by (-)-demecolcine [PMID 23649840]; (-)-epigallocatechin 3-gallate [PMID 22079256]; 17beta-hydroxy-5alpha-androstan-3-one [PMID 15953861]; 2,2',5,5'-tetrachlorobiphenyl [PMID 36804509]; Arsenic [PMID 19167470]; CGP 52608 [PMID 28238834]; Copper [PMID 30911355]; Delta(9)-tetrahydrocannabinol [PMID 26733986, 30026298]; Manganese [PMID 17175027]; Nicotine [PMID 18082304]; S-(1,2-dichlorovinyl)-L-cysteine [PMID 35811015]; Vincristine [PMID 23649840]; aflatoxin B1 [PMID 20106945, 27153756, 31555880]; azathioprine [PMID 22623647]; benzo[a]pyrene [PMID 20064835, 20106945, 21632981, 27901495, 31555880]; bis(2-chloroethyl) sulfide [PMID 33491125]; cannabidiol [PMID 31250491]; cannabinoid [PMID 31250491]; chelator [PMID 30911355]; cisplatin [PMID 27392435]; copper(II) sulfate [PMID 19549813]; crotonaldehyde [PMID 20471460]; cyclosporin A [PMID 20106945, 25562108, 27989131]; dexamethasone [PMID 27568862]; dioxygen [PMID 17175027].
IL7 is affected by emamectin benzoate [PMID 36269090]; ethanol [PMID 26733986]; fragrance [PMID 24768652]; indometacin [PMID 16984733]; isoprenaline [PMID 24286936]; lipopolysaccharide [PMID 27568862, 32800949, 34624356, 35811015]; manganese(II) chloride [PMID 17175027]; melphalan [PMID 22363485]; methapyrilene [PMID 31555880]; methyl methanesulfonate [PMID 23649840]; methylarsonous acid [PMID 22108045]; nickel atom [PMID 24768652]; oxymetholone [PMID 15953861]; paraquat [PMID 36108500]; pirinixic acid [PMID 19710929]; potassium chromate [PMID 22079256]; quercetin [PMID 21632981]; ritonavir [PMID 26626330]; silver molecular entity [PMID 29703973]; sodium arsenite [PMID 12760830, 29301061]; valproic acid [PMID 29154799]; zinc acetate [PMID 21974847]; zoledronic acid [PMID 24714768].
IL7 is in a complex with RORA.